Organism: not recorded
EC: 1.1.1.37

Reactions catalysed:
Oxalacetic acid + NADH + Hydrogen Ion <=> L-Malic acid + NAD

Enzyme or complex: Malate dehydrogenase (mdh1aa, UniProt Q7T3D9)